Dimethyl Sulfoxide
Drosophila melanogaster, Comparative Toxicogenomics Database, MeSH D004121

Interactions in context:
- Dimethyl Sulfoxide promotes the reaction [GALT gene mutant form results in increased susceptibility to Galactose] (PMID 22773758)
